Methyl-Citrate (cpd16960) in ModelSEED biochemistry

formula C7H7O7, charge -3, mass 203.0

Formed in:
- H2O + Oxaloacetate + Propionyl-CoA <=> CoA + H+ + Methyl-Citrate (rxn13489)
Consumed in:
- Methyl-Citrate <=> H2O + Methyl-isoaconitate (rxn13488)